Pathway figure: Ubiquitination in bone homeostasis and osteoporosis
Paper: Posttranslational Modification in Bone Homeostasis and Osteoporosis. Yuzhe Lin, et al. MedComm (2020). 2025 Apr;6(4). PMC11959162, F3
Candidate Homo sapiens genes, from OCR of the figure and alias matching: WWP2, NEDD4, SKP2, SMURF1, RNF138, USP10, RUNX2, YAP1, USP7, FGFR2, SMAD1, SMAD5, LRP5, LRP6, SMAD2, SMAD3, OTUB1, USP26, USP53, CTNNB1, SMURF2, FBXO31

Caption: Ubiquitination in bone homeostasis and osteoporosis. (A) Ubiquitination is a reversible process mediated by a cascade of enzymes, including E1‐activating, E2‐conjugating, and E3‐ligating enzymes, while the Ub can be removed by DUBs and thus preventing protein from proteasome degradation. (B) Several E3 ligases, including NEDD4, WWP2, SMURF1, RNF138, and SKP2, target RUNX2 for ubiquitination and degradation, thus suppressing commitment to osteoblast in BMSCs, and USP10 also inhibits osteogenesis through deubiquitination of SKP2. (C) ubiquitin signaling is also involved in bone homeostasis and osteoblast differentiation. FGF signaling is inhibited or promoted through the regulation of SMURF1 and OTUB1 respectively. SMURF 1 is also involved in the regulation of BMP signaling pathway through ubiquitinating SMAD1/5, while SMURF2, which can ubiquitinated by TKF4, targets SMAD proteins for modification and degradation, leading to BMP signaling deactivation. In the regulation of WNT signaling, osteoblast differentiation is promoted through stabilization of YAP1 and β‐Catenin mediated by USP7, USP26, and USP53 respectively, while β‐Catenin ubiquitinated by FBXO31
